Genetic Variations on Redox Control in Cardiometabolic Diseases: The Role of Nrf2
Genetic Variations on Redox Control in Cardiometabolic Diseases: The Role of Nrf2. Cecilia Zazueta, et al. Antioxidants (Basel). 2022 Mar;11(3):507. PMC8944632, F2

Regulatory mechanisms of Nrf2. (A) For Nrf2 regulation at protein level, Nrf2 is ubiquitinated (Ub) for its proteasomal degradation through Keap1-dependent and β-TrCP-dependent mechanisms. (B) For Nrf2 activation, the canonical pathway involves the chemical modification of Keap1 cysteines (Cys) that elicits the release of Nrf2 for its nuclear translocation. Additionally, phosphorylation (P) by cytosolic kinases promotes Nrf2 activation. AMPK, AMP-activated protein kinase; β-TrCP, beta-transducin repeat-containing protein; CK2, casein kinase 2; Cul3, cullin 3; GSK-3, glycogen synthase kinase 3; Keap1, kelch-like ECH-associated protein 1; Nrf2, nuclear factor erythroid 2-related factor 2; PKC, protein kinase C; Rbx, ring box-1; ROS, reactive oxygen species; SFC, Skp1–Cullin–F-box protein complex. Figure created with BioRender at biorender.com (accessed on 10 February 2022).
